# glucagon-like peptide 2
Type: peptide

Targets:
1. GLP-2 receptor [GLP2R] (agonist, full agonist, selective; pIC50 8.5; human; PMID 11738243)
2. GLP-2 receptor [Glp2r] (agonist, full agonist; pKi 8.8; rat; PMID 9990065)